Regulon: PerR regulon
Organism: Anoxybacillus flavithermus WK1
Source: RegPrecise 3
Regulator type: Transcription factor
Regulation mode: repressor
Size: 12 genes in 8 operons
Method: comparative genomics reconstruction; positions are relative to the first gene's start codon
Biological process: Oxidative stress response; Peroxide stress response
Effector: Hydrogen peroxide; Manganese ion, (Mn2+); Iron ion, (Fe2+)
Regulator family: FUR
Regulator locus tag: Aflv_0369
Regulog: PerR - Bacillales

Regulated operons:
Operon yjdI
  Site: AGATAAATATTATAA at -120 (score 4.3)
  yjdI (Aflv_2797): Hypothetical protein
Operon spxA
  Site: TTAAAGTCATTTTAA at -75 (score 5)
  spxA (Aflv_2127): Transcriptional regulator
Operon ypzK
  Site: TTAAAAAATGTTTAA at -86 (score 4.1)
  ypzK (Aflv_1019): GCN5-related N-acetyltransferase (GNAT) domain protein
Operon perR
  Sites: TTATAAAAATTATAA at -38 (score 5.5); TTATAATTTTTATAA at -15 (score 5.5)
  perR (Aflv_0369): Transcriptional regulator of peroxide stress response, Fur family
Operon Aflv_0993-Aflv_0994-fur
  Sites: GAAAAATAATTATTA at -236 (score 4.3); TAATAATCATTTTAT at -219 (score 4.6); TTATAATCATTTTAT at -196 (score 5)
  Aflv_0993: Transposase
  Aflv_0994: Transposase
  fur (Aflv_0995): Transcriptional regulator for iron transport and metabolism
Operon czcD
  Site: TTATAGTAATTATTA at -57 (score 5.1)
  czcD (Aflv_0372): Co/Zn/Cd efflux system component
Operon ahpC-ahpF
  Site: TTATAATTGTTATAA at -100 (score 5.5)
  ahpC (Aflv_2773): Alkyl hydroperoxide reductase protein C (EC 1.6.4.-)
  ahpF (Aflv_2772): Alkyl hydroperoxide reductase protein F (EC 1.6.4.-)
Operon Aflv_2437-Aflv_2436
  Site: ATGTAATAATTATAA at -50 (score 4.9)
  Aflv_2437: Hypothetical protein
  Aflv_2436: Predicted Zn peptidase
